Zfp111 (MGI:MGI:1929114)
GO-CAM causal activity model. Organism: Mus musculus.

Annotated activities:
- Zfp111 acts causally upstream of or within negative regulation of DNA-templated transcription [direct assay: PMID 25827285]
Other statements:
- Zfp111 (located in nucleus) [direct assay: PMID 25827285]